# TF mutation
KEGG variant 7018v1, Homo sapiens
Type: Loss of function
Gene: TF  transferrin

[Variations]
* mutations; OmimVar: 190000

[Networks]
* Ferroptosis (nt06525)

[Diseases]
* Atransferrinemia (H01145)

[References]
* Aslan D et al. A new case of human atransferrinemia with a previously undescribed mutation in the transferrin gene. Acta Haematol 118:244-7 (2007) doi:10.1159/000112726
* Gao M et al. Glutaminolysis and Transferrin Regulate Ferroptosis. Mol Cell 59:298-308 (2015) doi:10.1016/j.molcel.2015.06.011
